Pathway figure: Quantitative variation in autocrine signaling and pathway crosstalk in the Caenorhabditis vulva network
Paper: Quantitative variation in autocrine signaling and pathway crosstalk in the Caenorhabditis vulva network. Erika Hoyos, et al. Curr Biol. ;21(7):527-538. PMC3084603, F1
Candidate Caenorhabditis elegans genes, from OCR of the figure and alias matching: egl-17, lip-1, lag-2

Caption: (A) Two verbal models of fate specification in the row of six vulval precursor cells in C. elegans: 1° (blue), 2° (red) and 3° (yellow) fates. (B) Schematic diagram summarizing interactions in the model between EGF (blue) and Notch (red) pathways, and their crosstalk (green). All cells have the same network wiring. Boxes are gene products. ER: EGFR, ERAI: activated EGFR or Ras pathway, MAPKP: phosphorylated MAP kinase, Egl17: 1° cell fate effector, DSL: diffusible Delta, LAG2: membrane-bound Delta, NOTCH: Notch receptor, NI: Notch intracellular domain, Lip1: 2° cell fate effector and MAP kinase phosphatase. The Ground symbols indicate degradation, and (+) constant synthesis. Simple arrows indicate transformation (MAPK to MAPKP and conversely), binding (ligands to receptors) or activation of the downstream node, according to equations in . Double arrows indicate diffusion. (C) Fate plane in the model showing the criteria used to assign cell fates, according to concentrations of Lip1 and Egl17, which are 2° and 1° fate effectors, respectively. Cell fates at the boundaries correspond to (experimentally observed; []) intermediate fates. See also .
